# ASF1-histone containing complex

Organism: Homo sapiens
Source: CORUM
Purification: molecular sieving
Reference: PMID 15664198

Asf1 provides the cells with a buffering system for histone excess generated in response to stalled replication and explains how mammalian cells maintain a critical "active" histone pool available for deposition during recovery from replication stresses.

Subunits (7):
- ASF1A (anti-silencing function 1A histone chaperone): Histone chaperone ASF1A
- ASF1B (anti-silencing function 1B histone chaperone): Histone chaperone ASF1B
- CHAF1B (chromatin assembly factor 1 subunit B): Chromatin assembly factor 1 subunit B
- CHEK2 (checkpoint kinase 2): Serine/threonine-protein kinase Chk2
- H3C1 (H3 clustered histone 1): Histone H3.1
- NASP (nuclear autoantigenic sperm protein): Nuclear autoantigenic sperm protein
- ST13 (ST13 Hsp70 interacting protein): Hsc70-interacting protein

Functions: DNA replication; DNA topological change; chromosome organization
